lanreotide
Type: peptide, approved drug

Targets:
SST2 receptor [Sstr2] (agonist, full agonist; pKi 6.9-9.1; mouse; PMID 9600011)
SST2 receptor [SSTR2] (agonist, full agonist, selective; pKi 8.7-9.6; human; PMID 8769372, 9650799, 10598788, 7988476, 9652348)
SST2 receptor [Sstr2] (agonist, full agonist; pKi 8.8; rat; PMID 9600011)
SST3 receptor [SSTR3] (agonist, full agonist; pKi 7.2-8.0; human; PMID 8769372, 9650799, 10598788, 7988476)
SST3 receptor [Sstr3] (agonist, full agonist; pKi 6.9; rat; PMID 9600011)
SST3 receptor [Sstr3] (agonist, full agonist; pIC50 8.2; mouse; PMID 8100350)
SST5 receptor [Sstr5] (agonist, full agonist; pKi 7.6; rat; PMID 9600011)
SST5 receptor [SSTR5] (agonist, full agonist; pKi 7.4-9.3; human; PMID 8769372, 9650799, 10598788, 9600011, 7988476, 9652348)